Ortholog: structural maintenance of chromosomes protein 6
KEGG ortholog K22804
Symbol: SMC6

## Pathways
* Homologous recombination (map03440)

## Functional classification
* KEGG Orthology (KO) > Brite Hierarchies > Protein families: genetic information processing > DNA repair and recombination proteins
* DNA repair and recombination proteins > Eukaryotic type > DSBR (double strand breaks repair) > HR (homologous recombination) > SMC5-SMC6 complex

## Genes in model organisms
* Homo sapiens (human): SMC6
* Mus musculus (house mouse): Smc6
* Drosophila melanogaster (fruit fly): SMC6
* Saccharomyces cerevisiae (budding yeast): SMC6
* Arabidopsis thaliana (thale cress): SMC6A, MIM
* Rattus norvegicus (rat): Smc6
* Danio rerio (zebrafish): si:dkey-119f1.1, smc6
* Schizosaccharomyces pombe (fission yeast): smc6
* Oryza sativa japonica (Japanese rice): 9267891

## Cross-references
* COG: COG1196

## References
* Taylor EM et al. Characterization of a novel human SMC heterodimer homologous to the Schizosaccharomyces pombe Rad18/Spr18 complex. Mol Biol Cell 12:1583-94 (2001) doi:10.1091/mbc.12.6.1583
